Dexamethasone dipropionate (USAN)
KEGG drug D01632
Also called: Dexamethasone propionate (JAN); Hifmeta (TN)

## Properties
* Formula: C28H37FO7
* Exact mass: 504.2523
* Mol weight: 504.5876

## Efficacy
* Anti-inflammatory, Glucocorticoid receptor agonist

## Targets
* NR3C1 (GR)

## Pathways of the targets
* Neuroactive ligand-receptor interaction (hsa04080)

## Metabolism
* Enzyme: CYP3A4

## Interactions
* CYP induction: CYP3A4

## Class
* Anti-inflammatory
* DG01955  Corticosteroid
* DG02068  Glucocorticoid
* Dermatological agent
* DG03243  Atopic dermatitis agent
* Metabolizing enzyme substrate
* DG01633  CYP3A/CYP3A4 substrate
* DG02913  CYP3A4 substrate
* Metabolizing enzyme inducer
* DG02853  CYP3A/CYP3A4 inducer
* DG01635  CYP3A4 inducer

## Classification
* Anatomical Therapeutic Chemical (ATC) classification > A ALIMENTARY TRACT AND METABOLISM > A01 STOMATOLOGICAL PREPARATIONS > A01A STOMATOLOGICAL PREPARATIONS > A01AC Corticosteroids for local oral treatment > A01AC02 Dexamethasone
* Anatomical Therapeutic Chemical (ATC) classification > C CARDIOVASCULAR SYSTEM > C05 VASOPROTECTIVES > C05A AGENTS FOR TREATMENT OF HEMORRHOIDS AND ANAL FISSURES FOR TOPICAL USE > C05AA Corticosteroids > C05AA09 Dexamethasone
* Anatomical Therapeutic Chemical (ATC) classification > D DERMATOLOGICALS > D07 CORTICOSTEROIDS, DERMATOLOGICAL PREPARATIONS > D07A CORTICOSTEROIDS, PLAIN > D07AB Corticosteroids, moderately potent (group II) > D07AB19 Dexamethasone
* Anatomical Therapeutic Chemical (ATC) classification > D DERMATOLOGICALS > D07 CORTICOSTEROIDS, DERMATOLOGICAL PREPARATIONS > D07X CORTICOSTEROIDS, OTHER COMBINATIONS > D07XB Corticosteroids, moderately potent, other combinations > D07XB05 Dexamethasone
* Anatomical Therapeutic Chemical (ATC) classification > D DERMATOLOGICALS > D10 ANTI-ACNE PREPARATIONS > D10A ANTI-ACNE PREPARATIONS FOR TOPICAL USE > D10AA Corticosteroids, combinations for treatment of acne > D10AA03 Dexamethasone
* Anatomical Therapeutic Chemical (ATC) classification > H SYSTEMIC HORMONAL PREPARATIONS, EXCL. SEX HORMONES AND INSULINS > H02 CORTICOSTEROIDS FOR SYSTEMIC USE > H02A CORTICOSTEROIDS FOR SYSTEMIC USE, PLAIN > H02AB Glucocorticoids > H02AB02 Dexamethasone
* Anatomical Therapeutic Chemical (ATC) classification > R RESPIRATORY SYSTEM > R01 NASAL PREPARATIONS > R01A DECONGESTANTS AND OTHER NASAL PREPARATIONS FOR TOPICAL USE > R01AD Corticosteroids > R01AD03 Dexamethasone
* Anatomical Therapeutic Chemical (ATC) classification > S SENSORY ORGANS > S01 OPHTHALMOLOGICALS > S01B ANTIINFLAMMATORY AGENTS > S01BA Corticosteroids, plain > S01BA01 Dexamethasone
* Anatomical Therapeutic Chemical (ATC) classification > S SENSORY ORGANS > S01 OPHTHALMOLOGICALS > S01C ANTIINFLAMMATORY AGENTS AND ANTIINFECTIVES IN COMBINATION > S01CB Corticosteroids/antiinfectives/mydriatics in combination > S01CB01 Dexamethasone
* Anatomical Therapeutic Chemical (ATC) classification > S SENSORY ORGANS > S02 OTOLOGICALS > S02B CORTICOSTEROIDS > S02BA Corticosteroids > S02BA06 Dexamethasone
* Anatomical Therapeutic Chemical (ATC) classification > S SENSORY ORGANS > S03 OPHTHALMOLOGICAL AND OTOLOGICAL PREPARATIONS > S03B CORTICOSTEROIDS > S03BA Corticosteroids > S03BA01 Dexamethasone
* Therapeutic category of drugs in Japan > 2  Agents affecting individual organs > 26  Epidermides > 264  Analgesics, anti-itchings, astringents, anti-inflammatory agents > 2646  Adrenocorticotropic hormones
* Drug groups > Anti-inflammatory > DG01955  Corticosteroid > DG02068  Glucocorticoid > DG00011  Dexamethasone
* Drug groups > Dermatological agent > DG03243  Atopic dermatitis agent
* Drug groups > Metabolizing enzyme substrate > DG01633  CYP3A/CYP3A4 substrate > DG02913  CYP3A4 substrate > DG00011  Dexamethasone
* Drug groups > Metabolizing enzyme inducer > DG02853  CYP3A/CYP3A4 inducer > DG01635  CYP3A4 inducer > DG00011  Dexamethasone
* Drug classes > Anti-inflammatory > DG01955  Corticosteroid
* Drug classes > Dermatological agent > DG03243  Atopic dermatitis agent
* Target-based classification of drugs > Nuclear receptors > Estrogen like receptors > 3-Ketosteroid receptor > NR3C1 (GR)
* Drug metabolizing enzymes and transporters [br08309.html] > Drug metabolizing enzymes
* Topical steroids potency [br08317.html] > Classification in Japan

## Comment
* Therapeutic category: 2646
* ATC code: A01AC02 C05AA09 D07AB19 D07XB05 D10AA03 H02AB02 R01AD03 S01BA01 S01CB01 S02BA06 S03BA01
* Chemical structure group: DG00011
* Product (DG00011): D00292<JP/US> D00975<JP/US> D01510<JP> D01615<JP> D01632<JP> D01948<JP> D07073<JP>

## Cross-references
* CAS: 55541-30-5
* PubChem: 7848695
* ChEBI: 135805 31470
* LigandBox: D01632
* NIKKAJI: J67.048K
